Relations of Homo sapiens BRD7 in Comparative Toxicogenomics Database, through Pathway Commons
Gene-to-gene relations here were derived automatically, often by joining two papers through a shared chemical. They need not mean that one gene acts on the other.

BRD7 has its expression controlled by CYP3A4 [PMID 33884520]; INS [PMID 28628672]; PPARA [PMID 19710929].
BRD7 is affected by 2,2',4,4'-Tetrabromodiphenyl ether [PMID 19095052]; 2-methylcholine [PMID 21179406]; 3-isobutyl-1-methyl-7H-xanthine [PMID 28628672]; 4,4'-sulfonyldiphenol [PMID 31601247]; CGP 52608 [PMID 28238834]; FR900359 [PMID 37730182]; aristolochic acid A [PMID 33212167]; benzo[a]pyrene [PMID 27901495]; bisphenol A [PMID 28628672, 33221593, 33670352]; caffeine [PMID 35688186]; copper(II) sulfate [PMID 19549813]; dexamethasone [PMID 28628672]; doxorubicin [PMID 29803840]; indometacin [PMID 28628672]; lead(0) [PMID 19921347]; methyl methanesulfonate [PMID 23649840]; methylmercury chloride [PMID 28001369]; ozone [PMID 35430440]; paracetamol [PMID 22230336]; pirinixic acid [PMID 19710929]; quercetin [PMID 21632981].
BRD7 is in a complex with RORA.